Caption: Carotenoid biosynthetic pathway (). In this study PSY, ZDS, LCYB, LCYE, CHXB, ZEP, NCED were used.
Paper: Molecular characterization of glucosinolates and carotenoid biosynthetic genes in Chinese cabbage (Brassica rapa L. ssp. pekinensis). Jin-Hyuk Chun, et al. Saudi J Biol Sci. 2018 Jan;25(1):71-82. PMC5775089, F2
Pathway figure: Carotenoid biosynthetic pathway ()
